MNXR95838: Androsterone transport

Reaction: androsterone (MNXM730462) [side 1] = androsterone (MNXM730462) [side 2]
Mass and charge balanced. Transport between compartments.
Compounds:
- androsterone (MNXM730462; chebi:16032), C19H30O2, charge 0, SMILES C[C@]12CC[C@@H](O)C[C@@H]1CC[C@@H]1[C@@H]2CC[C@]2(C)C(=O)CC[C@@H]12

The same reaction in each source database:
- BiGG ANDRSTRNte (Androsterone transport): Andrstrn c [cytosol] = Andrstrn c [extracellular]
- BiGG ANDRSTRNtr (Androsterone intracellular transport): Andrstrn c [cytosol] = Andrstrn c [endoplasmic reticulum]
- BiGG EX_andrstrn_e (Androsterone exchange): Andrstrn c [model boundary] = Andrstrn c [extracellular]
- VMH ANDRSTRNte: androsterone [extracellular] => androsterone [cytosol]
- VMH ANDRSTRNtr: androsterone [endoplasmic reticulum] => androsterone [cytosol]
